Capturing Human Naïve Pluripotency in the Embryo and in the Dish
Capturing Human Naïve Pluripotency in the Embryo and in the Dish. Ludovic Zimmerlin, et al. Stem Cells Dev. 2017 Aug 15;26(16):1141-1161. PMC5564037, F4

Schematic summary of four main signaling pathways that regulate the naïve pluripotent state. (a) The BMP/SMAD, LIF/STAT3, FGF2/ERK, and WNT/β-catenin pathways are the four main molecular axes regulating naïve pluripotency. These circuits not only share a few common transcriptional effectors but also act separately to reinforce the core pluripotency network through mechanisms that can involve the KLF circuitry. Fluctuating subcellular distribution of the WNT pathway effector β-catenin may regulate accessibility of the core factors, OCT4 and Nanog, by facilitating their functions in either the nucleus or at the cell membrane (eg, to reinforce E-Cadherin strengthening of STAT3 signaling). (b) Downstream signaling of BMP/SMAD, WNT/β-catenin, LIF/STAT3, or MEK/ERK suppression results in marked reductions of genome-wide chromatin repressive marks (ie, reduced DNMT3a/DNMT3b levels and impaired DNMT1 recruitment following UHRF1 downregulation) as well as downregulation of lineage priming at developmental promoters by mechanisms that involve RNA-pol II pausing and accessibility to the PRC2. Green arrows: activation. Red blunt line: inhibition. Proteins known to reinforce (green) or destabilize (red) naïve pluripotency are shown. KLF, Krüppel-like factor; PRC2, polycomb repressor complex 2.

Possible Homo sapiens genes, matched automatically to the figure's text: STAT3, LIF, LRP5, LIFR, CDH1, CTNNB1, NANOG, APC, GSK3B, TBX3, TCF3, SP5, TFCP2L1, SOX2, KLF2, KLF4, JARID2, DNMT3L, DPPA3, DNMT3A, DNMT1, UHRF1, TET1, TET2
